Hacl1 (MGI:MGI:1929657)
GO-CAM causal activity model. Organism: Mus musculus.

Annotated activities:
- Hacl1 has lyase activity [direct assay: PMID 11171065]
- Hacl1 acts causally upstream of or within lipid metabolic process [direct assay: PMID 11171065]
Other statements:
- Hacl1 (located in peroxisome) [author statement supported by traceable reference: PMID 11171065]